Protein: RAB11FIP2 (RAB11 family interacting protein 2)
Species: Homo sapiens
Database: PhosphoSitePlus regulatory sites
Protein type: Cytoskeletal
UniProt: Q7L804

Modified sites with a known effect (1):
- S227 phosphorylation: QRLSSAHsMSDLSGS | process: cell differentiation, altered; cytoskeletal reorganization | note: regulates cell polarity, alters the composition of cellular junctions; important for formation of junctional complexes and cell polarity | PMID 16775013; 22553350
